Pathway figure: Endogenous itaconate and fumarate function as electrophiles that directly modify immune signaling through cysteine alkylation of target proteins
Paper: Mitochondria reactive oxygen species signaling-dependent immune responses in macrophages and T cells. Samuel E. Weinberg, et al. Immunity. 2025 Aug 12;58(8). PMC12371701, F4
Automatic matches of the figure's words to Homo sapiens gene names (unchecked): TLR4, GAPDH, ACOD1, PRDX5, FH

Caption: Left) Following TLR4 or IFNAR activation, ACOD1 (IRG1) expression increases, catalyzing the conversion of cis-aconitate to itaconate. Itaconate modifies cysteines in GAPDH to reduce glycolytic flux and also inhibits peroxiredoxin-5 (PRDX5) through a non-covalent mechanism, elevating mitochondrial H2O2 levels that enhance cGAS-STING signaling and type I interferon production. Itaconate can also inhibit succinate dehydrogenase (SDH) activity preventing succinate oxidation to fumarate and potentially altering mitochondrial ROS production. Right) Like itaconate, endogenous fumarate acts as an electrophile capable of cysteine modification. Fumarate is known to inhibit GAPDH similarly to itaconate and can also inactive KEAP1, which induces NRF2 activity. Fumarate hydratase (FH) activity is reduced by TLR and IFNAR signaling, while fumarate accumulation promotes mitochondrial DNA and RNA release that activates type I interferon responses. Importantly, synthetic derivatives of these metabolites—including dimethyl itaconate (DI), 4-octyl itaconate (4-OI), dimethyl fumarate (DMF), and monomethyl fumarate (MMF)—act as significantly stronger electrophiles than their endogenous counterparts. Synthetic itaconate derivatives exerts anti-inflammatory effects through multiple pathways including directly alkylating cysteine residues on gasdermin D (GSDMD) to reduce late inflammasome activation, KEAP1 to activate NRF2-dependent antioxidant pathways and signaling, JAK1 to inhibit downstream signaling, and ATF3 to inhibit IκBζ activity. Chemical fumarate mimetics show similar effects on KEAP1 and NRF2 activity. However, their enhanced electrophilic activity and expanded protein targets distinguish them functionally from the more selective effects of endogenous itaconate and fumarate, highlighting the importance of distinguishing between physiological metabolite signaling and pharmacological electrophile effects in immune regulation
